Pathway figure: The canonical and noncanonical pathways by which the NACHT, LRR, and PYD domains-containing protein 3 (NLRP3) inflammasome is activated and elicits an inflammatory response
Paper: Inflammasomes in the urinary tract: a disease-based review. J. Todd Purves, et al. Am J Physiol Renal Physiol. 2016 Oct 1;311(4):F653-F662. PMC5142237, F1
Automatic matches of the figure's words to Homo sapiens gene names (unchecked): IL1B, TLR4, NLRP3, CASP1

Caption: Schematic of the canonical and noncanonical pathways by which the NACHT, LRR, and PYD domains-containing protein 3 (NLRP3) inflammasome is activated and elicits an inflammatory response. In the canonical pathway (above the horizontal red line), 2 steps are required: priming (left of the vertical red line) and activation (right of the vertical red line). The priming step is initiated when, for example, lipopolysaccharide (LPS) from a uropathogen binds to the membrane-bound Toll-like receptor 4 (TLR4). Ligand binding then upregulates the expression of inflammasome components such as pro-IL-1β and the Nod-like receptor NLRP3 via the NF-kB pathway. Preexisting NLRP3 is also deubiquitinated, a necessary step before oligomerization can occur. In the second, activating step, a signal is received in the form of 1) potassium efflux from the cell, 2) generation of reactive oxygen species (ROS), 3) mitochondrial damage with release of mitochondrial DNA and cardiolipin, and/or 4) lysosomal disruption release of cathepsin. During this step, NLRP3 oligomerizes and recruits the adapter protein, apoptosis-associated speck-like protein containing the caspase recruitment domain (ASC). Pro-caspase-1 is recruited to complete the active inflammasome, where it is cleaved and released as active caspase-1. The activated caspase-1 then cleaves pro-IL-1β and pro-IL-18 to their active forms. Caspase-1 also cleaves gasdermin D, and the N terminus of this protein is responsible for inducing pyroptosis. Pyroptosis releases the mature cytokines [and many danger-associated molecular patterns (DAMPSs)] through a lytic cell death process. The released proinflammatory cytokines then initiate the inflammatory process while the DAMPs propagate the inflammation by triggering inflammasome activation in neighboring cells. In the noncanonical pathway, LPS (or other triggering agent) binds directly to caspase-11, which then facilitates the oligomerization of the NLRP3 inflammasome and subsequent maturation of cytokines. Caspase-11 can also stimulate pyroptosis by direct cleavage of gasdermin D.
